Relations of Homo sapiens ATP1B2 in Recon X, through Pathway Commons
These relations were computed from reaction records, so a cited paper may support only one of the underlying steps.

ATP1B2 catalyses a step that follows the step catalysed by CLTRN [PMID 8833915, 9159180, 10456317, 15632147, 18195088, 18400692 and 2 more]; RRM1 [PMID 1324004, 2206910, 8833915, 9159180, 10456317, 12719981 and 5 more]; RRM2 [PMID 1324004, 2206910, 8833915, 9159180, 10456317, 12719981 and 5 more]; RRM2B [PMID 1324004, 2206910, 8833915, 9159180, 10456317, 12719981 and 5 more]; SLC10A2 [PMID 2430951, 2477373, 2559024, 2838329, 6469982, 7592981 and 19 more]; SLC12A1 [PMID 2430951, 2477373, 2559024, 2838329, 7629105, 8640224 and 15 more]; SLC12A3 [PMID 2430951, 2477373, 2559024, 2838329, 8528245, 8670281 and 14 more]; SLC12A4 [PMID 2430951, 2477373, 2559024, 2838329, 8663127, 8798450 and 19 more]; SLC12A5 [PMID 2430951, 2477373, 2559024, 2838329, 8663127, 8798450 and 19 more]; SLC12A6 [PMID 2430951, 2477373, 2559024, 2838329, 8663127, 8798450 and 19 more]; SLC12A7 [PMID 2430951, 2477373, 2559024, 2838329, 8663127, 8798450 and 19 more]; SLC13A1 [PMID 2430951, 2477373, 2559024, 2838329, 8798450, 8833915 and 14 more]; SLC13A2 [PMID 2430951, 2477373, 2559024, 2838329, 8798450, 8833915 and 14 more]; SLC13A3 [PMID 2430951, 2477373, 2559024, 2838329, 8798450, 8833915 and 12 more]; SLC13A4 [PMID 2430951, 2477373, 2559024, 2838329, 8798450, 8833915 and 13 more]; SLC13A5 [PMID 2430951, 2477373, 2559024, 2838329, 8798450, 8833915 and 14 more]; SLC17A1 [PMID 2078500, 2430951, 2477373, 2559024, 2838329, 8288239 and 26 more]; SLC17A2 [PMID 8815811, 8833915, 9159180, 10456317, 12750889, 12759754 and 1 more]; SLC17A3 [PMID 8815811, 8833915, 9159180, 10456317, 12750889, 12759754 and 1 more]; SLC17A4 [PMID 8815811, 8833915, 9159180, 10456317, 12750889, 12759754 and 1 more]; SLC1A1 [PMID 2430951, 2477373, 2559024, 2838329, 7521911, 7791878 and 19 more]; SLC1A2 [PMID 2430951, 2477373, 2559024, 2838329, 7521911, 7791878 and 18 more]; SLC1A4 [PMID 8833915, 9159180, 10456317, 11824937, 14502423, 14530974]; SLC1A5 [PMID 8702519, 8833915, 9159180, 10456317, 14530974]; SLC1A6 [PMID 2430951, 2477373, 2559024, 2838329, 7521911, 7791878 and 18 more].
ATP1B2 catalyses a step that follows the step catalysed by SLC1A7 [PMID 2430951, 2477373, 2559024, 2838329, 7521911, 7791878 and 18 more]; SLC20A1 [PMID 2078500, 2430951, 2477373, 2559024, 2838329, 8041748 and 28 more]; SLC22A5 [PMID 2430951, 2477373, 2559024, 2838329, 8798450, 8833915 and 26 more]; SLC23A1 [PMID 2430951, 2477373, 2559024, 2838329, 8798450, 8833915 and 18 more]; SLC24A2 [PMID 2430951, 2477373, 2559024, 2838329, 8798450, 8833915 and 19 more]; SLC24A3 [PMID 2430951, 2477373, 2559024, 2838329, 8798450, 8833915 and 19 more]; SLC25A20 [PMID 8833915, 9159180, 10456317, 10823827]; SLC27A2 [PMID 8833915, 9159180, 10456317, 10479480, 12856180, 15522816]; SLC27A3 [PMID 8833915, 9159180, 9878842, 10456317, 12856180, 15522816]; SLC27A4 [PMID 8833915, 9159180, 9878842, 10456317, 12856180, 15522816]; SLC27A5 [PMID 8833915, 9159180, 10456317, 10479480, 12856180, 15522816]; SLC28A2 [PMID 2430951, 2477373, 2559024, 2838329, 8798450, 8833915 and 21 more]; SLC28A3 [PMID 2430951, 2477373, 2559024, 2838329, 8798450, 8833915 and 20 more]; SLC34A2 [PMID 2078500, 2430951, 2477373, 2559024, 2838329, 8288239 and 29 more]; SLC34A3 [PMID 2078500, 2430951, 2477373, 2559024, 2838329, 8288239 and 26 more]; SLC38A1 [PMID 1348489, 1376926, 2430951, 2477373, 2559024, 2838329 and 25 more]; SLC38A2 [PMID 1348489, 2430951, 2477373, 2559024, 2838329, 7534987 and 25 more]; SLC38A3 [PMID 2430951, 2477373, 2559024, 2838329, 8798450, 8833915 and 14 more]; SLC38A4 [PMID 1348489, 1376926, 7534987, 8833915, 8954799, 9159180 and 12 more]; SLC38A5 [PMID 2430951, 2477373, 2559024, 2838329, 8798450, 8833915 and 14 more]; SLC3A1 [PMID 8833915, 9159180, 10456317, 14770310]; SLC3A2 [PMID 1348489, 1376926, 2430951, 2477373, 2559024, 2838329 and 27 more]; SLC4A10 [PMID 2430951, 2477373, 2559024, 2838329, 8798450, 8833915 and 13 more]; SLC4A7 [PMID 8833915, 9159180, 10456317, 10993873, 11875267, 14722772]; SLC4A8 [PMID 2430951, 2477373, 2559024, 2838329, 8798450, 8833915 and 14 more].
ATP1B2 catalyses a step that follows the step catalysed by SLC5A1 [PMID 1372904, 1415574, 2430951, 2477373, 2490366, 2559024 and 35 more]; SLC5A10 [PMID 1372904, 1415574, 2430951, 2477373, 2559024, 2838329 and 20 more]; SLC5A11 [PMID 1372904, 2430951, 2477373, 2559024, 2838329, 7537337 and 19 more]; SLC5A12 [PMID 1372904, 1415574, 2430951, 2477373, 2559024, 2838329 and 20 more]; SLC5A2 [PMID 1372904, 1415574, 2430951, 2477373, 2559024, 2838329 and 24 more]; SLC5A3 [PMID 1372904, 1415574, 2430951, 2477373, 2490366, 2559024 and 30 more]; SLC5A5 [PMID 1372904, 2430951, 2477373, 2490366, 2559024, 2838329 and 25 more]; SLC5A7 [PMID 2430951, 2477373, 2559024, 2838329, 8798450, 8833915 and 13 more]; SLC5A9 [PMID 1372904, 1415574, 2430951, 2477373, 2559024, 2838329 and 24 more]; SLC6A1 [PMID 2387399, 2430951, 2477373, 2559024, 2838329, 7874447 and 15 more]; SLC6A11 [PMID 2387399, 2430951, 2477373, 2559024, 2838329, 7874447 and 17 more]; SLC6A12 [PMID 2430951, 2477373, 2559024, 2838329, 7589472, 7945388 and 15 more]; SLC6A13 [PMID 2387399, 2430951, 2477373, 2559024, 2838329, 7874447 and 15 more]; SLC6A14 [PMID 1348489, 1376926, 2430951, 2477373, 2559024, 2838329 and 30 more]; SLC6A2 [PMID 2008212, 2430951, 2477373, 2559024, 2838329, 8798450 and 13 more]; SLC6A20 [PMID 2430951, 2477373, 2559024, 2838329, 8798450, 8833915 and 15 more]; SLC6A3 [PMID 2430951, 2477373, 2559024, 2838329, 8798450, 8833915 and 12 more]; SLC6A4 [PMID 2430951, 2477373, 2559024, 2838329, 7681602, 8798450 and 14 more]; SLC6A5 [PMID 2430951, 2477373, 2559024, 2838329, 8183239, 8798450 and 14 more]; SLC6A6 [PMID 1324004, 2206910, 2430951, 2477373, 2559024, 2838329 and 18 more]; SLC6A7 [PMID 2430951, 2477373, 2559024, 2838329, 7651355, 7945388 and 14 more]; SLC6A8 [PMID 2430951, 2477373, 2559024, 2838329, 7945388, 7953292 and 14 more]; SLC7A1 [PMID 1348489, 1376926, 7534987, 8833915, 8954799, 9159180 and 12 more]; SLC7A2 [PMID 1348489, 1376926, 7534987, 8833915, 8954799, 9159180 and 12 more]; SLC7A3 [PMID 1348489, 1376926, 7534987, 8833915, 8954799, 9159180 and 12 more].
ATP1B2 catalyses a step that follows the step catalysed by SLC7A5 [PMID 8833915, 9159180, 10456317, 14770309, 14770310]; SLC7A6 [PMID 2430951, 2477373, 2559024, 2838329, 8798450, 8833915 and 16 more]; SLC7A7 [PMID 2430951, 2477373, 2559024, 2838329, 8798450, 8833915 and 15 more]; SLC7A9 [PMID 8833915, 9159180, 10456317, 12811560]; SLC8A2 [PMID 1374913, 2430951, 2477373, 2484986, 2559024, 2838329 and 16 more]; SLC9A1 [PMID 2430951, 2477373, 2536298, 2559024, 2581505, 2838329 and 20 more]; SLC9A2 [PMID 2430951, 2477373, 2536298, 2559024, 2581505, 2838329 and 20 more]; SLC9A3 [PMID 2430951, 2477373, 2536298, 2559024, 2581505, 2838329 and 20 more]; SLC9A4 [PMID 2430951, 2477373, 2536298, 2559024, 2581505, 2838329 and 20 more]; SLC9A7 [PMID 8833915, 9159180, 10456317, 11279194, 15522866]; SLC9A8 [PMID 8833915, 9159180, 10456317, 11279194, 15522866].
ATP1B2 catalyses a step that precedes the step catalysed by CLTRN [PMID 8833915, 9159180, 10456317, 15632147, 18195088, 18400692 and 2 more]; RRM1 [PMID 1324004, 2206910, 8833915, 9159180, 10456317, 12719981 and 5 more]; RRM2 [PMID 1324004, 2206910, 8833915, 9159180, 10456317, 12719981 and 5 more]; RRM2B [PMID 1324004, 2206910, 8833915, 9159180, 10456317, 12719981 and 5 more]; SLC10A2 [PMID 2430951, 2477373, 2559024, 2838329, 6469982, 7592981 and 19 more]; SLC12A1 [PMID 2430951, 2477373, 2559024, 2838329, 7629105, 8640224 and 17 more]; SLC12A3 [PMID 2430951, 2477373, 2559024, 2838329, 8528245, 8670281 and 16 more]; SLC12A4 [PMID 2430951, 2477373, 2559024, 2838329, 8663127, 8798450 and 19 more]; SLC12A5 [PMID 2430951, 2477373, 2559024, 2838329, 8663127, 8798450 and 19 more]; SLC12A6 [PMID 2430951, 2477373, 2559024, 2838329, 8663127, 8798450 and 20 more]; SLC12A7 [PMID 2430951, 2477373, 2559024, 2838329, 8663127, 8798450 and 19 more]; SLC13A1 [PMID 2430951, 2477373, 2559024, 2838329, 8798450, 8833915 and 14 more]; SLC13A2 [PMID 2430951, 2477373, 2559024, 2838329, 8798450, 8833915 and 14 more]; SLC13A3 [PMID 2430951, 2477373, 2559024, 2838329, 8798450, 8833915 and 12 more]; SLC13A4 [PMID 2430951, 2477373, 2559024, 2838329, 8798450, 8833915 and 13 more]; SLC13A5 [PMID 2430951, 2477373, 2559024, 2838329, 8798450, 8833915 and 14 more]; SLC17A1 [PMID 2078500, 2430951, 2477373, 2559024, 2838329, 8288239 and 26 more]; SLC17A2 [PMID 8815811, 8833915, 9159180, 10456317, 12750889, 12759754 and 1 more]; SLC17A3 [PMID 8815811, 8833915, 9159180, 10456317, 12750889, 12759754 and 1 more]; SLC17A4 [PMID 8815811, 8833915, 9159180, 10456317, 12750889, 12759754 and 1 more]; SLC1A1 [PMID 2430951, 2477373, 2559024, 2838329, 7521911, 7791878 and 22 more]; SLC1A2 [PMID 2430951, 2477373, 2559024, 2838329, 7521911, 7791878 and 18 more]; SLC1A4 [PMID 8833915, 9159180, 10456317, 11824937, 14502423, 14530974]; SLC1A5 [PMID 8702519, 8833915, 9159180, 10456317, 14530974]; SLC1A6 [PMID 2430951, 2477373, 2559024, 2838329, 7521911, 7791878 and 18 more].
ATP1B2 catalyses a step that precedes the step catalysed by SLC1A7 [PMID 2430951, 2477373, 2559024, 2838329, 7521911, 7791878 and 18 more]; SLC20A1 [PMID 2078500, 2430951, 2477373, 2559024, 2838329, 8041748 and 28 more]; SLC22A5 [PMID 2430951, 2477373, 2559024, 2838329, 8798450, 8833915 and 31 more]; SLC23A1 [PMID 2430951, 2477373, 2559024, 2838329, 8798450, 8833915 and 18 more]; SLC24A2 [PMID 2430951, 2477373, 2559024, 2838329, 8798450, 8833915 and 19 more]; SLC24A3 [PMID 2430951, 2477373, 2559024, 2838329, 8798450, 8833915 and 19 more]; SLC25A20 [PMID 8833915, 9159180, 10456317, 10823827]; SLC27A2 [PMID 8833915, 9159180, 10456317, 10479480, 12856180, 15522816]; SLC27A3 [PMID 8833915, 9159180, 9878842, 10456317, 12856180, 15522816]; SLC27A4 [PMID 8833915, 9159180, 9878842, 10456317, 12856180, 15522816]; SLC27A5 [PMID 8833915, 9159180, 10456317, 10479480, 12856180, 15522816]; SLC28A2 [PMID 2430951, 2477373, 2559024, 2838329, 8798450, 8833915 and 21 more]; SLC28A3 [PMID 2430951, 2477373, 2559024, 2838329, 8798450, 8833915 and 20 more]; SLC34A2 [PMID 2078500, 2430951, 2477373, 2559024, 2838329, 8288239 and 32 more]; SLC34A3 [PMID 2078500, 2430951, 2477373, 2559024, 2838329, 8288239 and 28 more]; SLC38A1 [PMID 1348489, 1376926, 2430951, 2477373, 2559024, 2838329 and 25 more]; SLC38A2 [PMID 1348489, 2430951, 2477373, 2559024, 2838329, 7534987 and 25 more]; SLC38A3 [PMID 2430951, 2477373, 2559024, 2838329, 8798450, 8833915 and 14 more]; SLC38A4 [PMID 1348489, 1376926, 7534987, 8833915, 8954799, 9159180 and 12 more]; SLC38A5 [PMID 2430951, 2477373, 2559024, 2838329, 8798450, 8833915 and 14 more]; SLC3A1 [PMID 8833915, 9159180, 10456317, 14770310]; SLC3A2 [PMID 1348489, 1376926, 2430951, 2477373, 2559024, 2838329 and 31 more]; SLC4A10 [PMID 2430951, 2477373, 2559024, 2838329, 8798450, 8833915 and 13 more]; SLC4A7 [PMID 8833915, 9159180, 10456317, 10993873, 11875267, 14722772]; SLC4A8 [PMID 2430951, 2477373, 2559024, 2838329, 8798450, 8833915 and 14 more].
ATP1B2 catalyses a step that precedes the step catalysed by SLC5A1 [PMID 1372904, 1415574, 2430951, 2477373, 2490366, 2559024 and 37 more]; SLC5A10 [PMID 1372904, 1415574, 2430951, 2477373, 2559024, 2838329 and 20 more]; SLC5A11 [PMID 1372904, 2430951, 2477373, 2559024, 2838329, 7537337 and 19 more]; SLC5A12 [PMID 1372904, 1415574, 2430951, 2477373, 2559024, 2838329 and 20 more]; SLC5A2 [PMID 1372904, 1415574, 2430951, 2477373, 2559024, 2838329 and 25 more]; SLC5A3 [PMID 1372904, 1415574, 2430951, 2477373, 2490366, 2559024 and 30 more]; SLC5A5 [PMID 1372904, 2430951, 2477373, 2490366, 2559024, 2838329 and 28 more]; SLC5A7 [PMID 2430951, 2477373, 2559024, 2838329, 8798450, 8833915 and 14 more]; SLC5A9 [PMID 1372904, 1415574, 2430951, 2477373, 2559024, 2838329 and 24 more]; SLC6A1 [PMID 2387399, 2430951, 2477373, 2559024, 2838329, 7874447 and 15 more]; SLC6A11 [PMID 2387399, 2430951, 2477373, 2559024, 2838329, 7874447 and 17 more]; SLC6A12 [PMID 2430951, 2477373, 2559024, 2838329, 7589472, 7945388 and 15 more]; SLC6A13 [PMID 2387399, 2430951, 2477373, 2559024, 2838329, 7874447 and 15 more]; SLC6A14 [PMID 1348489, 1376926, 2430951, 2477373, 2559024, 2838329 and 32 more]; SLC6A2 [PMID 2008212, 2430951, 2477373, 2559024, 2838329, 8798450 and 14 more]; SLC6A20 [PMID 2430951, 2477373, 2559024, 2838329, 8798450, 8833915 and 16 more]; SLC6A3 [PMID 2430951, 2477373, 2559024, 2838329, 8798450, 8833915 and 14 more]; SLC6A4 [PMID 2430951, 2477373, 2559024, 2838329, 7681602, 8798450 and 14 more]; SLC6A5 [PMID 2430951, 2477373, 2559024, 2838329, 8183239, 8798450 and 15 more]; SLC6A6 [PMID 1324004, 2206910, 2430951, 2477373, 2559024, 2838329 and 18 more]; SLC6A7 [PMID 2430951, 2477373, 2559024, 2838329, 7651355, 7945388 and 14 more]; SLC6A8 [PMID 2430951, 2477373, 2559024, 2838329, 7945388, 7953292 and 14 more]; SLC7A1 [PMID 1348489, 1376926, 7534987, 8833915, 8954799, 9159180 and 12 more]; SLC7A2 [PMID 1348489, 1376926, 7534987, 8833915, 8954799, 9159180 and 12 more]; SLC7A3 [PMID 1348489, 1376926, 7534987, 8833915, 8954799, 9159180 and 12 more].
ATP1B2 catalyses a step that precedes the step catalysed by SLC7A5 [PMID 8833915, 9159180, 10456317, 14770309, 14770310]; SLC7A6 [PMID 2430951, 2477373, 2559024, 2838329, 8798450, 8833915 and 16 more]; SLC7A7 [PMID 2430951, 2477373, 2559024, 2838329, 8798450, 8833915 and 19 more]; SLC7A9 [PMID 8833915, 9159180, 10456317, 12811560]; SLC8A2 [PMID 1374913, 2430951, 2477373, 2484986, 2559024, 2838329 and 16 more]; SLC9A1 [PMID 2430951, 2477373, 2536298, 2559024, 2581505, 2838329 and 20 more]; SLC9A2 [PMID 2430951, 2477373, 2536298, 2559024, 2581505, 2838329 and 20 more]; SLC9A3 [PMID 2430951, 2477373, 2536298, 2559024, 2581505, 2838329 and 20 more]; SLC9A4 [PMID 2430951, 2477373, 2536298, 2559024, 2581505, 2838329 and 20 more]; SLC9A7 [PMID 8833915, 9159180, 10456317, 11279194, 15522866]; SLC9A8 [PMID 8833915, 9159180, 10456317, 11279194, 15522866].
ATP1B2 controls transport of the chemical Sodium [PMID 8833915, 9159180, 10456317]; potassium(1+) [PMID 2430951, 2477373, 2559024, 2838329, 8798450, 8833915 and 10 more].
ATP1B2 is in a complex with ATP1A1; ATP1A2; ATP1A3.